Organism: Homo sapiens
Source: miRTarBase
Content: experimentally tested microRNA to target interactions; genes are those of the organism named

Weak evidence from HITS-CLIP, PMID 19536157 (22):
ADAMTS20, AP3B1, BCAS2, C1orf52, DNAJC9, GARIN1A, LMBR1, NCAPG2, NCKAP1L, PDE1B, PLEKHG4B, SLC25A33, SOX1, SPDYE1, ST8SIA3, STYK1, TNPO1, TNRC6C, TRABD2A, USP6NL, VGLL4, YTHDC1

Weak evidence from HITS-CLIP, PMID 23313552 (4):
- RABGEF1 (RAB guanine nucleotide exchange factor 1)
- RPS24 (ribosomal protein S24)
- SEC24A (SEC24 homolog A, COPII component)
- STX6 (syntaxin 6)

Weak evidence from HITS-CLIP, PMID 23706177 (1):
CPA4

Weak evidence from HITS-CLIP, PMID 23824327 (18):
- SIX1 (SIX homeobox 1)
- CAND1 (cullin associated and neddylation dissociated 1)
- ARFGEF3 (ARFGEF family member 3)
- SPOP (speckle type BTB/POZ protein)
- TPI1 (triosephosphate isomerase 1)
- FAM89A (family with sequence similarity 89 member A)
- ICOSLG (inducible T cell costimulator ligand)
- TAS2R30 (taste 2 receptor member 30)
- CAPRIN1 (cell cycle associated protein 1)
- RCAN1 (regulator of calcineurin 1)
- LRIF1 (ligand dependent nuclear receptor interacting factor 1)
- XIAP (X-linked inhibitor of apoptosis)
- SYAP1 (synapse associated protein 1)
- TRPS1 (transcriptional repressor GATA binding 1)
- TMCO1 (transmembrane and coiled-coil domains 1)
- SH3TC2 (SH3 domain and tetratricopeptide repeats 2)
- B3GALT5 (beta-1,3-galactosyltransferase 5)
- SRD5A1 (steroid 5 alpha-reductase 1)

Weak evidence from HITS-CLIP, PMID 24906430 (1):
ERBB2

Weak evidence from HITS-CLIP, PMID 27418678 (4):
SEZ6 GSKIP MYO1F WFDC6

Weak evidence from PAR-CLIP, PMID 20371350 (10):
ENTR1 POLDIP2 CEBPB GRPEL2 LMAN2 HGFAC PDE3A DEK ZNF516 PMAIP1

Weak evidence from PAR-CLIP, PMID 21572407 (5):
STAMBP, ADSS2, YAF2, MB21D2, EIF2S1

Weak evidence from PAR-CLIP, PMID 22012620 (5):
- MTRNR2L3 (MT-RNR2 like 3 (pseudogene))
- MTRNR2L7 (MT-RNR2 like 7 (pseudogene))
- VCAM1 (vascular cell adhesion molecule 1)
- MTRNR2L10 (MT-RNR2 like 10 (pseudogene))
- MTRNR2L11 (MT-RNR2 like 11 (pseudogene))

Weak evidence from PAR-CLIP, PMID 22100165 (9):
F2RL2 NBPF3 RAB3GAP1 RPN2 SLC45A4 ST13 TRIM66 UBE2Q1 XRRA1

Weak evidence from PAR-CLIP, PMID 22291592 (1):
CDH7

Weak evidence from PAR-CLIP, PMID 23446348 (4):
KIF14, NDUFA12, ARHGAP21, NUP54

Weak evidence from PAR-CLIP, PMID 23592263 (3):
AZIN1, TNRC6A, GOLT1B

Weak evidence from PAR-CLIP, PMID 24398324 (1):
- CCNT2 (cyclin T2)

Weak evidence from PAR-CLIP, PMID 26701625 (1):
MT1E

Weak evidence from PAR-CLIP, PMID 27292025 (2):
- NCAM2 (neural cell adhesion molecule 2)
- ATOH8 (atonal bHLH transcription factor 8)

microRNA: hsa-miR-4677-5p
